A lipid-related gene of Homo sapiens (LIPID MAPS Proteome Database).

EC Number: 1.11.1.12
Summary: This gene encodes a member of the glutathione peroxidase protein family. Glutathione peroxidase catalyzes the reduction of hydrogen peroxide, organic hydroperoxide, and lipid peroxides by reduced glutathione and functions in the protection of cells against oxidative damage. Human plasma glutathione peroxidase has been shown to be a selenium-containing enzyme and the UGA codon is translated into a selenocysteine. The encoded protein has been identified as a moonlighting protein based on its ability to serve dual functions as a peroxidase as well as a structural protein in mature spermatozoa. Through alternative splicing and transcription initiation, rat produces proteins that localize to the nucleus, mitochondrion, and cytoplasm. In humans, alternative transcription initiation and the cleavage sites of the mitochondrial and nuclear transit peptides need to be experimentally verified. Alternative splicing results in multiple transcript variants. [provided by RefSeq, Jan 2014]
Catalytic Activity: 2 glutathione + a lipid hydroperoxide = glutathione disulfide + lipid + 2 H(2)O.
Disease: Spondylometaphyseal dysplasia, Sedaghatian type (SMDS) [MIM
Function: Protects cells against membrane lipid peroxidation and cell death. Required for normal sperm development and male fertility. Could play a major role in protecting mammals from the toxicity of ingested lipid hydroperoxides. Essential for embryonic development. Protects from radiation and oxidative damage (By similarity).
Similarity: Belongs to the glutathione peroxidase family.
Subcellular Location: Isoform Cytoplasmic: Cytoplasm.
Subcellular Location: Isoform Mitochondrial: Mitochondrion.
Subunit: Monomer. Has a tendency to form higher mass oligomers.
Tissue Specificity: Present primarily in testis.
Reactome pathways: Synthesis of 12-eicosatetraenoic acid derivatives; Synthesis of 15-eicosatetraenoic acid derivatives; Synthesis of 5-eicosatetraenoic acids
GO function: glutathione binding (IEA); glutathione peroxidase activity (TAS); phospholipid-hydroperoxide glutathione peroxidase activity (IEA); selenium binding (IEA)
GO process: aging (IEA); arachidonic acid metabolic process (TAS); chromatin organization (IEA); glutathione metabolic process (IEA); hydrogen peroxide catabolic process (IEA); lipoxygenase pathway (TAS); multicellular organismal development (IEA); oxidation-reduction process (TAS); phospholipid metabolic process (TAS); regulation of inflammatory response (IEA); response to estradiol (IEA); small molecule metabolic process (TAS); spermatogenesis (IEA)
GO component: cytosol (TAS); extracellular vesicular exosome (IDA); mitochondrial inner membrane (IEA); mitochondrion (TAS); nuclear envelope (IEA); nucleus (IDA)
Domains: Glutathione peroxidase; Glutathione peroxidase active site; Glutathione peroxidase conserved site; Thioredoxin-like fold

The entry described above is GPX4, glutathione peroxidase 4 (Homo sapiens).